Reaction: Docosanoyl-CoA (MNXM1092918) + NADH (MNXM10) + acetyl-CoA (MNXM1104266) + FADH2 (MNXM1105762) = Tetsanoyl-CoA (MNXM1094281) + FAD (MNXM1364149) + CoA (MNXM727276) + NAD(+) (MNXM8)
Not balanced or not checked.
Compounds:
- Docosanoyl-CoA (MNXM1092918; biggM:doscoa)
- NADH (MNXM10; chebi:57945), C21H27N7O14P2, charge -2, SMILES NC(=O)C1=CN([C@@H]2O[C@H](COP(=O)([O-])OP(=O)([O-])OC[C@H]3O[C@@H](N4C=NC5=C4N=CN=C5N)[C@H](O)[C@@H]3O)[C@@H](O)[C@H]2O)C=CC1
- acetyl-CoA (MNXM1104266; chebi:57288), C23H34N7O17P3S, charge -4, SMILES CC(=O)SCCNC(=O)CCNC(=O)[C@H](O)C(C)(C)COP(=O)([O-])OP(=O)([O-])OC[C@H]1O[C@@H](N2C=NC3=C2N=CN=C3N)[C@H](O)[C@@H]1OP(=O)([O-])[O-]
- FADH2 (MNXM1105762; chebi:58307), C27H33N9O15P2, charge -2, SMILES CC1=CC2=C(C=C1C)N(C[C@H](O)[C@H](O)[C@H](O)COP(=O)([O-])OP(=O)([O-])OC[C@H]1O[C@@H](N3C=NC4=C3N=CN=C4N)[C@H](O)[C@@H]1O)C1=C(N2)C(=O)NC(=O)N1
- Tetsanoyl-CoA (MNXM1094281; biggM:tetscoa)
- FAD (MNXM1364149; chebi:57692), C27H33N9O15P2, charge 0, SMILES CC1=CC2=C(C=C1C)N(C[C@H](O)[C@H](O)[C@H](O)COP(=O)(O)OP(=O)(O)OC[C@H]1O[C@@H](N3C=NC4=C3N=CN=C4N)[C@H](O)[C@@H]1O)C1=NC(=O)NC(=O)C1=N2
- CoA (MNXM727276; chebi:57287), C21H32N7O16P3S, charge -4, SMILES CC(C)(COP(=O)([O-])OP(=O)([O-])OC[C@H]1O[C@@H](N2C=NC3=C2N=CN=C3N)[C@H](O)[C@@H]1OP(=O)([O-])[O-])[C@@H](O)C(=O)NCCC(=O)NCCS
- NAD(+) (MNXM8; chebi:57540), C21H26N7O14P2, charge -1, SMILES NC(=O)C1=CC=C[N+]([C@@H]2O[C@H](COP(=O)([O-])OP(=O)([O-])OC[C@H]3O[C@@H](N4C=NC5=C4N=CN=C5N)[C@H](O)[C@@H]3O)[C@@H](O)[C@H]2O)=C1

The same reaction in each source database:
- BiGG: Acetyl-CoA + Flavin adenine dinucleotide reduced + Nicotinamide adenine dinucleotide - reduced + Docosanoyl-CoA = Coenzyme A + Flavin adenine dinucleotide oxidized + Nicotinamide adenine dinucleotide + Tetsanoyl-CoA

Names: FAD 3

Source identifiers: BiGG FAD_3
MetaNetX MNXR157304
